MYL6B: innate immunity interactions
Curated in InnateDB. Organism: Homo sapiens.

RNF2 interacts with MYL6B (physical association). anti bait coimmunoprecipitation, epithelial cell, prostate gland, PMID 24457600; affinity chromatography technology, PMID 24457600